# CDC45 (cell division cycle 45)

Organism: Homo sapiens
Source: CollecTRI2
Regulator class: candidate transcription cofactor
Content: signed links from curated resources and from text mining of abstracts (ExTRI2); counts in brackets are statements of an increase or a decrease

Activated targets (3):
- HSPA6 (heat shock protein family A (Hsp70) member 6): ExTRI2 (3 up, 0 down); PMID 35642733
- MCM7 (minichromosome maintenance complex component 7): ExTRI2; PMID 34650692
- HFM1 (helicase for meiosis 1): ExTRI2; PMID 29651420

Repressed targets (3):
- AKT1 (AKT serine/threonine kinase 1): ExTRI2; PMID 34650692
- ESCO1 (establishment of sister chromatid cohesion N-acetyltransferase 1): ExTRI2; PMID 28918948
- MTOR (mechanistic target of rapamycin kinase): ExTRI2; PMID 34650692

Targets with no sign in the literature, given a positive sign by the database's default rules (1):
- HBB (hemoglobin subunit beta): ExTRI2; PMID 16912045
